MNXR146741: Xanthine oxidase

Reaction: urate + H2O2 = xanthine + O2 + H2O
Mass and charge balanced.
EC numbers: 1.17.3.2 (xanthine oxidase)

The same reaction in each source database:
- BiGG XAO (Xanthine oxidase): Hydrogen peroxide + Urate C5H4N4O3 = H2O H2O + O2 O2 + Xanthine
- BiGG XAOx (Xanthine oxidase,peroxisomal): Hydrogen peroxide + Urate C5H4N4O3 = H2O H2O + O2 O2 + Xanthine
- KEGG R02107 (xanthine:oxygen oxidoreductase): Xanthine + H2O + Oxygen <=> Urate + Hydrogen peroxide
- MetaCyc XANTHINE-OXIDASE-RXN: xanthine + dioxygen + H2O => urate + hydrogen peroxide
- Rhea 21132: xanthine + O2 + H2O = urate + H2O2
- SABIO-RK 192: H2O + O2 + Xanthine = Urate + H2O2
- ModelSEED rxn01524 (Xanthine:oxygen oxidoreductase; R02107; Schardinger enzyme; hypoxanthine oxidase; hypoxanthine-xanthine oxidase; hypoxanthine:oxygen oxidoreductase; xanthine oxidase; xanthine oxidoreductase; xanthine:O2 oxidoreductase; xanthine:oxygen oxidoreductase; xanthine:xanthine oxidase): H2O + O2 + XAN = H2O2 + Urate
- ModelSEED rxn32289 (Xanthine:oxygen oxidoreductase; Schardinger enzyme; hypoxanthine oxidase; hypoxanthine-xanthine oxidase; hypoxanthine:oxygen oxidoreductase; rxn694_p; xanthine oxidase; xanthine oxidoreductase; xanthine:O2 oxidoreductase; xanthine:oxygen oxidoreductase; xanthine:xanthine oxidase): H2O + O2 + XAN = H2O2 + Urate
- ModelSEED rxn32290 (Xanthine:oxygen oxidoreductase; Schardinger enzyme; hypoxanthine oxidase; hypoxanthine-xanthine oxidase; hypoxanthine:oxygen oxidoreductase; rxn694_r; xanthine oxidase; xanthine oxidoreductase; xanthine:O2 oxidoreductase; xanthine:oxygen oxidoreductase; xanthine:xanthine oxidase): H2O + O2 + XAN = H2O2 + Urate
- VMH XAOx: O2 + Water + Xanthine => Hydrogen peroxide + Urate
- VMH r0504: Water + O2 + Xanthine => Hydrogen peroxide + Urate
